Pathway figure: Electroacupuncture Enhances Neuroplasticity by Regulating the Orexin A-Mediated cAMP/PKA/CREB Signaling Pathway in Senescence-Accelerated Mouse Prone 8 (SAMP8) Mice
Paper: Electroacupuncture Enhances Neuroplasticity by Regulating the Orexin A-Mediated cAMP/PKA/CREB Signaling Pathway in Senescence-Accelerated Mouse Prone 8 (SAMP8) Mice. Zhitao Hou, et al. Oxid Med Cell Longev. 2022;2022:8694462. PMC8837456, F10

Caption: EA at 10 Hz improves hippocampal neuroplasticity in SAMP8 mice to alleviate learning and memory deficits. Inhibition of OxA expression promotes the expression of cAMP/PKA/CREB signaling pathway-related proteins, thus improving the synaptic plasticity of glutamate neurons and reversing learning and memory deficits.
